A KEGG ortholog group

Reactions catalysed
  Phenolic phosphate + CO2 + H2O <=> 4-Hydroxybenzoate + Orthophosphate (R05603)

Pathways
  Aminobenzoate degradation (map00627)
  Microbial metabolism in diverse environments (map01120)

Functional classification
  Enzymes > 4. Lyases > 4.1  Carbon-carbon lyases > 4.1.1  Carboxy-lyases > 4.1.1.123  phenyl-phosphate phosphatase/carboxylase

Name of this ortholog: phenyl-phosphate phosphatase/carboxylase subunit delta
KEGG ortholog K25935
Symbol: ppcD
EC: 4.1.1.123

Cross-references
  COG: COG1778

References
  Schuhle K and Fuchs G. Phenylphosphate carboxylase: a new C-C lyase involved in anaerobic phenol metabolism in Thauera aromatica. J Bacteriol 186:4556-67 (2004) doi:10.1128/JB.186.14.4556-4567.2004
